Possible Homo sapiens genes, matched automatically to the figure's text: HGF, PTEN, TSC1, RHEB, YY1

Caption: The intensity of information flow through the mTORC1-signaling pathway defines the fate of quiescent adult stem cells. A low intensity of mTORC1 signaling in adult stem cells decreases the extent of mitochondrial ROS production and release, thereby preventing the exit of these cells from the quiescent state and their excessive proliferation. An activation of mTORC1 signaling in response to hepatocyte growth factor, a cell-extrinsic pro-mitogenic signal, commits quiescent adult stem cells to cell cycle entry, proliferation, and differentiation. Proteins, metabolites, and processes whose activities, concentrations, and rates must be increased to maintain the quiescence of adult stem cells are displayed in red. Proteins, metabolites, and processes whose activities, concentrations, and rates need to be increased to promote the exit of adult stem cells from the state of quiescence are displayed in green. The red arrow defines the chemical reaction whose rate must be increased to maintain the quiescence of adult stem cells. The red inhibitory bar defines the inhibitory effect whose intensity must be increased to maintain the quiescence of adult stem cells. The green arrows define chemical reactions or processes whose rates or intensities must be increased to promote the exit of adult stem cells from the state of quiescence. See the text for more details. Abbreviations: Akt1, RAC-alpha serine/threonine protein kinase 1 or v-akt murine thymoma viral oncogene homolog 1; cMet, mesenchymal–epithelial transition factor; GAlert, the “alert” phase of quiescence; HGF, hepatocyte growth factor; HGFA, hepatocyte growth factor activator; mTORC1, the mammalian (or mechanistic) target of rapamycin complex 1; PGC-1α, peroxisome proliferator-activated receptor-gamma coactivator 1α; PIP2, phosphatidylinositol 4,5-bisphosphate; PIP3, phosphatidylinositol (3,4,5)-trisphosphate; PI3K, phosphoinositide 3-kinase; Pten, phosphatase and tensin homologue; Rheb, Ras homolog enriched in brain; ROS, reactive oxygen species; Tsc1, tuberous sclerosis 1; YY1, yin-yang 1 transcription factor.
Paper: Quiescence Entry, Maintenance, and Exit in Adult Stem Cells. Karamat Mohammad, et al. Int J Mol Sci. 2019 May;20(9):2158. PMC6539837, Figure 4
Pathway figure: Intensity of information flow through the mTORC1-signaling pathway defines the fate of quiescent adult stem cells
